Organism: Bacillus cereus (strain 03BB102)

Member: Lipoprotein signal peptidase, gene lspA (BCA_3997), UniProt C1EPQ7, EC 3.4.23.36
  Release of signal peptides from bacterial membrane prolipoproteins. Hydrolyzes -Xaa-Yaa-Zaa-|-(S,diacylglyceryl)Cys-, in which Xaa is hydrophobic (preferably Leu), and Yaa (Ala or Ser) and Zaa (Gly or Ala) have small, neutral side chains.
  Location: Cell membrane; Multi-pass membrane protein
  Evidence for the pathway: by sequence model

Pathway: lipoprotein biosynthesis (signal peptide cleavage) (protein modification) in Bacillus cereus (strain 03BB102).
